Pathway figure: Parameters in the WB-PBPK model for irinotecan and the metabolites
Paper: Constraint-based perturbation analysis with cluster Newton method: a case study of personalized parameter estimations with irinotecan whole-body physiologically based pharmacokinetic model. Shun Asami, et al. BMC Syst Biol. 2017;11(Suppl 7):129. PMC5763286, F2

Caption: Parameters in the WB-PBPK model for irinotecan and the metabolites. Parameters are shown in the WB-PBPK model for irinotecan and the metabolites. a The kinds of parameters other than the metabolites in liver are same among irinotecan and the metabolites. Indicated are the blood flow (Q), the volume (V), the tissue-plasma partition coefficient (Kp), renal clearance (CLr), biliary clearance to transit compartment (CLbile), absorption rate constant (ka), kinetic constant for the transit in bile compartments to small intestine (kbile), kinetic constants for the transit from small intestine to large intestine (kL.I.), kinetic constant for the transit from large intestine to feces (kfeces), hepatic artery (H.A.) and hepatic vein (H.V.). The metabolic pathway of irinotecan and the metabolites in liver are represented b. Indicated are metabolic clearance of CPT-11 by CES2 to form SN-38 (CLCES,1), metabolic clearance of NPC by CES2 to form SN-38 (CLCES,2), metabolic clearance of CPT-11 by CYP3A4 to form APC (CL3A4,1), metabolic clearance of CPT-11 by CYP3A4 to form NPC (CL3A4,2) and metabolic clearance of SN-38 by UGT to form SN-38G (CLUGT)
